Organism: Homo sapiens
Source: HGNC, mainclass

Members (4):
1. ALPG, ALPI, ALPL, ALPP

Category: Alkaline phosphatases